# TAO subfamily
Class: enzyme

Members:
TAO kinase 1: TAOK1 (TAO kinase 1)
TAO kinase 2: TAOK2 (TAO kinase 2)
TAO kinase 3: TAOK3 (TAO kinase 3)